A KEGG ortholog group

Pathways
Virion - Rotavirus (map03271)

Functional classification
KEGG Orthology (KO) > Brite Hierarchies > Viral protein families > Viral proteins
Viral proteins > dsRNA viruses > Rotavirus

The ortholog described above: Rotavirus non-structural protein 2
KEGG ortholog K27144
Symbol: NSP2
EC: 3.6.4.-

References
Small C et al. Genome heterogeneity of SA11 rotavirus due to reassortment with "O" agent. Virology 359:415-24 (2007) doi:10.1016/j.virol.2006.09.024
Carpio RV et al. Role of the histidine triad-like motif in nucleotide hydrolysis by the rotavirus RNA-packaging protein NSP2. J Biol Chem 279:10624-33 (2004) doi:10.1074/jbc.M311563200
